Med30 (MGI:MGI:1917040)
Organism: Mus musculus
Type: Gene Ontology causal activity model

Annotated activities:
- Med30 acts causally upstream of or within stem cell population maintenance (acts on population of epiblast cell) [mutant phenotype: PMID 20720539]
- Med30 has protein binding; input Med28 [physical interaction: PMID 11591653]
Other statements:
- Med30 (part of mediator complex) [direct assay: PMID 15340084]